A compound

Properties:
  Formula: C26H42N7O17P3S
  Exact mass: 849.1571
  Mol weight: 849.6347

Classification:
  Lipids > FA  Fatty acyls > FA07 Fatty esters > FA0705 Fatty acyl CoAs

This compound is Pent-2-enoyl-CoA.
KEGG compound C02451

Cross-references:
  PubChem: 5471
  ChEBI: 27962
  LIPIDMAPS: LMFA07050361
  3DMET: B04852
  NIKKAJI: J2.736.872G
